Amyloid protein (gene APP, UniProt O97917, BMDBP02552)

Organism: Bos taurus
Type: enzyme
General function: Involved in DNA binding

Associated metabolites:
D-Glutamic acid